Organism: Arabidopsis thaliana
Source: ATRM (Arabidopsis Transcriptional Regulatory Map)

Activated targets (1):
- CAL (AT1G26310), K-box region and MADS-box transcription factor family protein: PMID 18694458

Repressed targets (5):
- SEP3 (AT1G24260), K-box region and MADS-box transcription factor family protein: PMID 19460347
- FT (AT1G65480), PEBP (phosphatidylethanolamine-binding protein) family protein: PMID 20110261, 19695946, 19187043, 18000016, 19014493, 17322399, 18453531, 18606145
- AGL20 (AT2G45660), AGAMOUS-like 20: PMID 19011118, 19376936, 19304997
- AG (AT4G18960), K-box region and MADS-box transcription factor family protein: PMID 17409064, 17114273, 16679456
- FD (AT4G35900), Basic-leucine zipper (bZIP) transcription factor family protein: PMID 19695946, 21282611, 19304997

Regulon: SVP regulon
Regulator gene: AT2G22540, K-box region and MADS-box transcription factor family protein
